Pathway figure: Mitochondrial mediate apoptosis pathway
Paper: Linoleic acid suppresses colorectal cancer cell growth by inducing oxidant stress and mitochondrial dysfunction. Xiaofeng Lu, et al. Lipids Health Dis. 2010;9:106-106. PMC2954911, F9
